(R)-pantothenate biosynthesis in Yersinia pestis bv. Antiqua (strain Antiqua)

Class: Cofactor biosynthesis

Sub-pathway: (R)-pantoate from 3-methyl-2-oxobutanoate
Step 1 of 2: 3-methyl-2-oxobutanoate hydroxymethyltransferase, gene panB (YPA_2902), UniProt Q1C3V8, EC 2.1.2.11
  (6R)-5,10-methylene-5,6,7,8-tetrahydrofolate + 3-methyl-2-oxobutanoate + H2O = 2-dehydropantoate + (6S)-5,6,7,8-tetrahydrofolate [RHEA:11824]
  Cofactors: Mg(2+)
  Location: Cytoplasm
  Evidence for the pathway: by sequence model

Sub-pathway: beta-alanine from L-aspartate
Step 1 of 1: Aspartate 1-decarboxylase, gene panD (YPA_2904), UniProt Q1C3V6, EC 4.1.1.11
  L-aspartate + H(+) = beta-alanine + CO2 [RHEA:19497]
  Cofactors: pyruvate
  Location: Cytoplasm
  Evidence for the pathway: by sequence model

Sub-pathway: (R)-pantothenate from (R)-pantoate and beta-alanine
Step 1 of 1: Pantothenate synthetase, gene panC (YPA_2903), UniProt Q1C3V7, EC 6.3.2.1
  (R)-pantoate + beta-alanine + ATP = (R)-pantothenate + AMP + diphosphate + H(+) [RHEA:10912]
  Location: Cytoplasm
  Evidence for the pathway: by sequence model
